Lipopolysaccharide Biosynthesis / Recycling in Shigella boydii CDC 3083-94
Subsystem of iSbBS512_1146, a genome-scale metabolic model of Shigella boydii CDC 3083-94. It holds 52 reactions and 39 genes.

- ATP [cytosol] + Core oligosaccharide lipid A [cytosol] + H2O [cytosol] -> ADP [cytosol] + Core oligosaccharide lipid A [periplasm] + H+ [cytosol] + Phosphate [cytosol]. Core oligosaccharide lipid A transport via ABC system (periplasm), encoded by msbA.
- Core oligosaccharide lipid A + Undecaprenyl diphosphate -> Core oligosaccharide lipid A diphosphate + Undecaprenyl phosphate in the periplasm. Lipid A core kinase (periplasm), encoded by SbBS512_E0784.
- ATP [cytosol] + Core oligosaccharide lipid A diphosphate [periplasm] + H2O [cytosol] -> ADP [cytosol] + Core oligosaccharide lipid A diphosphate [extracellular space] + H+ [cytosol] + Phosphate [cytosol]. Core oligosaccharide lipid A diphosphate transport via ABC system (periplasm to extracellular), encoded by lptA and lptB and SbBS512_E3571 and lptF and SbBS512_E4818.
- Undecaprenyl phosphate [periplasm] -> Undecaprenyl phosphate [cytosol]. Undecaprenyl phosphate transport (cytoplasm to periplasm), no gene assigned.
- ATP [cytosol] + Core oligosaccharide lipid A [periplasm] + H2O [cytosol] -> ADP [cytosol] + Core oligosaccharide lipid A [extracellular space] + H+ [cytosol] + Phosphate [cytosol]. Core oligosaccharide lipid A transport via ABC system (periplasm to extracellular), encoded by lptA and lptB and SbBS512_E3571 and lptF and SbBS512_E4818.
- Core oligosaccharide lipid A + Undecaprenyl phosphate-4-amino-4-deoxy-L-arabinose -> 4-Amino-4-deoxy-L-arabinose modified core oligosaccharide lipid A + Undecaprenyl phosphate in the periplasm. 4-amino-4-deoxy-L-arabinotransferase (LPS lipid A modification, periplasmic face of membrane)), encoded by arnT.
- 4-Amino-4-deoxy-L-arabinose modified core oligosaccharide lipid A [periplasm] + ATP [cytosol] + H2O [cytosol] -> 4-Amino-4-deoxy-L-arabinose modified core oligosaccharide lipid A [extracellular space] + ADP [cytosol] + H+ [cytosol] + Phosphate [cytosol]. Arabinose modified core oligosaccharide lipid A transport via ABC system (periplasm to extracellular), encoded by lptA and lptB and SbBS512_E3571 and lptF and SbBS512_E4818.
- ATP [cytosol] + (enterobacterial common antigen)x4 core oligosaccharide lipid A [periplasm] + H2O [cytosol] -> ADP [cytosol] + (enterobacterial common antigen)x4 core oligosaccharide lipid A [extracellular space] + H+ [cytosol] + Phosphate [cytosol]. Enterobacterial common antigen (x4) core oligosaccharide lipid A transport via ABC system (periplasm to extracellular), encoded by lptA and lptB and SbBS512_E3571 and lptF and SbBS512_E4818.
- Undecaprenyl-diphospho N-acetylglucosamine-N-acetylmannosaminuronate-N-acetamido-4,6-dideoxy-D-galactose [cytosol] -> Undecaprenyl-diphospho N-acetylglucosamine-N-acetylmannosaminuronate-N-acetamido-4,6-dideoxy-D-galactose [periplasm]. Enterobacterial common antigen transferase (flippase, cytoplasm to periplasm), encoded by SbBS512_E4129.
- 2 Undecaprenyl-diphospho N-acetylglucosamine-N-acetylmannosaminuronate-N-acetamido-4,6-dideoxy-D-galactose -> (enterobacterial common antigen)x2 undecaprenyl-diphosphate + H+ + Undecaprenyl diphosphate in the periplasm. Enterobacterial common antigen polymerase (periplasm), encoded by wzyE and SbBS512_E4136.
- (enterobacterial common antigen)x2 undecaprenyl-diphosphate + Undecaprenyl-diphospho N-acetylglucosamine-N-acetylmannosaminuronate-N-acetamido-4,6-dideoxy-D-galactose -> (enterobacterial common antigen)x3 undecaprenyl-diphosphate + H+ + Undecaprenyl diphosphate in the periplasm. Enterobacterial common antigen polymerase (periplasm), encoded by wzyE and SbBS512_E4136.
- (enterobacterial common antigen)x3 undecaprenyl-diphosphate + Undecaprenyl-diphospho N-acetylglucosamine-N-acetylmannosaminuronate-N-acetamido-4,6-dideoxy-D-galactose -> (enterobacterial common antigen)x4 undecaprenyl-diphosphate + H+ + Undecaprenyl diphosphate in the periplasm. Enterobacterial common antigen polymerase (periplasm), encoded by wzyE and SbBS512_E4136.
- Inner core oligosaccharide lipid A (E coli) + UDPglucose -> Glucosyl-inner core oligosaccharide lipid A + H+ + UDP in the cytosol. Glucosyltransferase I (LPS core synthesis), encoded by rfaG.
- ATP [cytosol] + H2O [cytosol] + KDO(2)-lipid IV(A) [periplasm] -> ADP [cytosol] + H+ [cytosol] + KDO(2)-lipid IV(A) [extracellular space] + Phosphate [cytosol]. KDO(2)-lipid IV A transport via ABC system (periplasm to extracellular), encoded by lptA and lptB and SbBS512_E3571 and lptF and SbBS512_E4818.
- D-Arabinose 5-phosphate + H2O + Phosphoenolpyruvate -> 3-Deoxy-D-manno-octulosonate 8-phosphate + Phosphate in the cytosol. 3-deoxy -D-manno-octulosonic -acid 8-phosphate synthase (EC 2.5.1.55), encoded by kdsA.
- H2O + 3-Deoxy-D-manno-octulosonate 8-phosphate -> 3-Deoxy-D-manno-2-octulosonate + Phosphate in the cytosol. 3-deoxy-manno-octulosonate-8-phosphatase (EC 3.1.3.45), encoded by kdsC.
- CTP + 3-Deoxy-D-manno-2-octulosonate -> CMP-3-deoxy-D-manno-octulosonate + Diphosphate in the cytosol. 3-deoxy-manno-octulosonate cytidylyltransferase (EC 2.7.7.38), encoded by kdsB.
- CMP-3-deoxy-D-manno-octulosonate + 2,3,2'3'-Tetrakis(beta-hydroxymyristoyl)-D-glucosaminyl-1,6-beta-D-glucosamine 1,4'-bisphosphate -> CMP + H+ + KDO-lipid IV(A) in the cytosol. 3-deoxy-D-manno-octulosonic acid transferase (EC 2.4.99.12), encoded by waaA.
- CMP-3-deoxy-D-manno-octulosonate + KDO-lipid IV(A) -> CMP + H+ + KDO(2)-lipid IV(A) in the cytosol. 3-deoxy-D-manno-octulosonic acid transferase (EC 2.4.99.13), encoded by waaA.
- Dodecanoyl-ACP (n-C12:0ACP) + KDO(2)-lipid IV(A) -> Acyl carrier protein + KDO(2)-lipid IV(A) with laurate in the cytosol. Endotoxin Synthesis (lauroyl transferase) (EC 2.3.1.241), encoded by lpxL.
- (R)-3-Hydroxytetradecanoyl-[acyl-carrier protein] + UDP-N-acetyl-D-glucosamine <-> Acyl carrier protein + UDP-3-O-(3-hydroxytetradecanoyl)-N-acetylglucosamine in the cytosol. UDP-N-acetylglucosamine acyltransferase (EC 2.3.1.129), encoded by acpP and lpxA.
- H2O + UDP-3-O-(3-hydroxytetradecanoyl)-N-acetylglucosamine -> Acetate + UDP-3-O-(3-hydroxytetradecanoyl)-D-glucosamine in the cytosol. UDP-3-O-acetylglucosamine deacetylase (EC 3.5.1.108), encoded by lpxC.
- (R)-3-Hydroxytetradecanoyl-[acyl-carrier protein] + UDP-3-O-(3-hydroxytetradecanoyl)-D-glucosamine -> Acyl carrier protein + H+ + UDP-2,3-bis(3-hydroxytetradecanoyl)glucosamine in the cytosol. UDP-3-O-(3-hydroxymyristoyl)glucosamine acyltransferase (EC 2.3.1.191), encoded by lpxD.
- 2,3-Bis(3-hydroxytetradecanoyl)-beta-D-glucosaminyl 1-phosphate + UDP-2,3-bis(3-hydroxytetradecanoyl)glucosamine -> H+ + Lipid A Disaccharide + UDP in the cytosol. Lipid A disaccaride synthase (EC 2.4.1.182), encoded by lpxB.
- ATP + Lipid A Disaccharide -> ADP + H+ + 2,3,2'3'-Tetrakis(beta-hydroxymyristoyl)-D-glucosaminyl-1,6-beta-D-glucosamine 1,4'-bisphosphate in the cytosol. Tetraacyldisaccharide 4'kinase (EC 2.7.1.130), encoded by lpxK.
- H2O + UDP-2,3-bis(3-hydroxytetradecanoyl)glucosamine -> 2 H+ + 2,3-Bis(3-hydroxytetradecanoyl)-beta-D-glucosaminyl 1-phosphate + UMP in the cytosol. UDP-sugar hydrolase (EC 3.6.1.54), encoded by lpxH.
- KDO(2)-lipid IV(A) with laurate + Myristoyl-ACP (n-C14:0ACP) -> Acyl carrier protein + KDO(2)-lipid (A) in the cytosol. Endotoxin Synthesis (myristoyl transferase) (EC 2.3.1.243), encoded by msbB.
- ADP-L-glycero-D-manno-heptose + KDO(2)-lipid (A) -> ADP + H+ + Heptosyl-kdo2-lipidA in the cytosol. Heptosyltransferase I (LPS core synthesis) (EC 2.4), encoded by rfaC.
- ADP-L-glycero-D-manno-heptose + Heptosyl-kdo2-lipidA -> ADP + H+ + Heptosyl-heptosyl-kdo2-lipidA in the cytosol. Heptosyltransferase II (LPS core synthesis) (EC 2), encoded by rfaF.
- ATP + Heptosyl-heptosyl-kdo2-lipidA -> ADP + H+ + Phospho-heptosyl-heptosyl-kdo2-lipidA in the cytosol. LPS heptose kinase I (LPS core synthesis), encoded by rfaP.
- ADP-L-glycero-D-manno-heptose + Phospho-heptosyl-heptosyl-kdo2-lipidA -> ADP + H+ + Heptosyl-phospho-heptosyl-heptosyl-kdo2-lipidA in the cytosol. Heptosyltransferase III (LPS core synthesis), encoded by rfaQ.
- ATP [cytosol] + H2O [cytosol] + KDO(2)-lipid (A) [cytosol] -> ADP [cytosol] + H+ [cytosol] + KDO(2)-lipid (A) [periplasm] + Phosphate [cytosol]. Lipid A transport via ABC system (periplasm), encoded by msbA.
- ATP [cytosol] + H2O [cytosol] + KDO(2)-lipid (A) [periplasm] -> ADP [cytosol] + H+ [cytosol] + KDO(2)-lipid (A) [extracellular space] + Phosphate [cytosol]. Lipid A transport via ABC system (periplasm to extracellular), encoded by lptA and lptB and SbBS512_E3571 and lptF and SbBS512_E4818.
- KDO(2)-lipid (A) + Phosphatidylethanolamine (dihexadec-9enoyl, n-C16:1) -> 1,2-Diacyl-sn-glycerol (dihexadec-9-enoyl, n-C16:1) + Phosphoethanolamine KDO(2)-lipid (A) in the periplasm. Phosphoethanolamine transferase (c-C16:1), encoded by SbBS512_E3983.
- ATP [cytosol] + Phosphoethanolamine KDO(2)-lipid (A) [periplasm] + H2O [cytosol] -> ADP [cytosol] + Phosphoethanolamine KDO(2)-lipid (A) [extracellular space] + H+ [cytosol] + Phosphate [cytosol]. Phosphoethanolamine lipid A transport via ABC system (periplasm to extracellular), encoded by lptA and lptB and SbBS512_E3571 and lptF and SbBS512_E4818.
- KDO(2)-lipid (A) + Phosphatidylethanolamine (dioctadec-11-enoyl, n-C18:1) -> 1,2-Diacyl-sn-glycerol (dioctadec-11-enoyl, n-C18:1) + Phosphoethanolamine KDO(2)-lipid (A) in the periplasm. Phosphoethanolamine transferase (c-C16:1), encoded by SbBS512_E3983.
- Cis-hexadec-9-enoyl-[acyl-carrier protein] (n-C16:1) + KDO(2)-lipid IV(A) -> Acyl carrier protein + KDO(2)-lipid IV(A) with palmitoleoyl in the cytosol. Endotoxin Synthesis (palmitoleoyl ACP), encoded by SbBS512_E2746.
- KDO(2)-lipid IV(A) with palmitoleoyl + Myristoyl-ACP (n-C14:0ACP) -> Acyl carrier protein + Cold adapted KDO(2)-lipid (A) in the cytosol. Endotoxin Synthesis (myristoyl transferase), encoded by msbB.
- ATP [cytosol] + H2O [cytosol] + Cold adapted KDO(2)-lipid (A) [cytosol] -> ADP [cytosol] + H+ [cytosol] + Cold adapted KDO(2)-lipid (A) [periplasm] + Phosphate [cytosol]. Lipid (cold) A transport via ABC system (periplasm), encoded by msbA.
- ATP [cytosol] + H2O [cytosol] + Cold adapted KDO(2)-lipid (A) [periplasm] -> ADP [cytosol] + H+ [cytosol] + Cold adapted KDO(2)-lipid (A) [extracellular space] + Phosphate [cytosol]. Cold lipid A transport via ABC system (periplasm to extracellular), encoded by lptA and lptB and SbBS512_E3571 and lptF and SbBS512_E4818.
- ATP [cytosol] + H2O [cytosol] + (O16 antigen)x4 core oligosaccharide lipid A [periplasm] -> ADP [cytosol] + H+ [cytosol] + (O16 antigen)x4 core oligosaccharide lipid A [extracellular space] + Phosphate [cytosol]. O16 antigen (x4) core oligosaccharide lipid A transport via ABC system (periplasm to extracellular), encoded by lptA and lptB and SbBS512_E3571 and lptF and SbBS512_E4818.
- Acetyl-CoA + Rhamanosyl-N-acetylglucosamyl-undecaprenyl diphosphate -> O-acetyl-rhamanosyl-N-acetylglucosamyl-undecaprenyl diphosphate + CoA in the cytosol. Rhamanosyl-N-acetylglucosamyl-undecaprenyl diphosphate O-acetyltransferase (LPS O16 antigen biosynthesis), encoded by wbbJ.
- Galactofuranosyl-glucosyl-O-acetyl-rhamanosyl-N-acetylglucosamyl-undecaprenyl diphosphate + UDPglucose -> H+ + O16 antigen undecaprenyl diphosphate + UDP in the cytosol. Glucosyltransferase II (LPS O16 antigen biosynthesis), no gene assigned.
- Sedoheptulose 7-phosphate -> D-Glycero-D-manno-heptose 7-phosphate in the cytosol. Sedoheptulose 7-phosphate isomerase (EC 5.3.1.28), encoded by gmhA.
- ATP + D-Glycero-D-manno-heptose 7-phosphate -> ADP + D-Glycero-D-manno-heptose 1,7-bisphosphate + H+ in the cytosol. D-glycero-D-manno-heptose 7-phosphate kinase, encoded by hldE.
- D-Glycero-D-manno-heptose 1,7-bisphosphate + H2O -> D-Glycero-D-manno-heptose 1-phosphate + Phosphate in the cytosol. D-glycero-D-manno-heptose 1,7-bisphosphate phosphatase, encoded by SbBS512_E0194.
- ATP + D-Glycero-D-manno-heptose 1-phosphate + H+ -> ADP-D-glycero-D-manno-heptose + Diphosphate in the cytosol. D-glycero-D-manno-hepose 1-phosphate adenyltransferase (EC 2.7.7.70), encoded by hldE.
- ADP-D-glycero-D-manno-heptose -> ADP-L-glycero-D-manno-heptose in the cytosol. ADP-D-glycero-D-manno-heptose epimerase (EC 5.1.3.20), encoded by rfaD.
- NAD+ + UDPgalacturonate <-> 2 H+ + NADH + UDP-D-glucuronate in the cytosol. UDP-galacturonate 4-epimerase, encoded by SbBS512_E1204.
- NAD+ + UDP-D-glucuronate -> CO2 + NADH + UDP-4-keto-pyranose in the cytosol. UDP-glucuronate C-4'' decarboxylase (EC 1.1.1.305), encoded by arnA.
- 10-Formyltetrahydrofolate + Uridine 5''-diphospho-{beta}-4-deoxy-4-amino-L-arabinose -> H+ + 5,6,7,8-Tetrahydrofolate + Uridine 5''-diphospho-{beta}-4-deoxy-4-formamido-L-arabinose in the cytosol. UDP-L-Ara4N formyltransferase (EC 2.1.2.13), encoded by arnA.
- H2O + Undecaprenyl phosphate-4-amino-4-formyl-L-arabinose -> Formate + Undecaprenyl phosphate-4-amino-4-deoxy-L-arabinose in the cytosol. Undecaprenyl phosphate-L-Ara4FN formylase, encoded by SbBS512_E2632.

Genes: lptA, lptB, SbBS512_E3571, lptF, SbBS512_E4818, rfaD, SbBS512_E0784, msbA, wzyE, SbBS512_E4136, SbBS512_E4129, lpxL, msbB, SbBS512_E2746, rfaG, hldE, SbBS512_E0194, rfaP, rfaC, rfaF, rfaQ, kdsB, kdsC, kdsA, arnT, waaA, wbbJ, lpxB, SbBS512_E3983, gmhA, lpxK, lpxH, lpxD, acpP, lpxA, arnA, SbBS512_E1204, lpxC, SbBS512_E2632